One subsystem of OptFlux repository model Arabidopsis_core_model, a genome-scale metabolic model of Arabidopsis thaliana: 3 reactions and 4 genes.

- Pyruvate + Glutamate <=> alpha-Ketoglutarate, 2-Oxoglutarate + Alanine in the chloroplast. Ala transaminase (EC 2.6.1.2), encoded by GGT1 [AT1G23310] or AOAT2 [AT1G70580] or AlaAT1 [AT1G17290].
- Pyruvate + Glutamate <=> alpha-Ketoglutarate, 2-Oxoglutarate + Alanine in the mitochondrion. Ala transaminase (EC 2.6.1.2), encoded by ALAAT2 [AT1G72330] or AlaAT1 [AT1G17290].
- Glutamate + Pyruvate <=> alpha-Ketoglutarate, 2-Oxoglutarate + Alanine in the peroxisome. Ala transaminase (EC 2.6.1.2), encoded by GGT1 [AT1G23310] or AOAT2 [AT1G70580].

Subsystem: alanine synthesis